Chlorophyll biosynthesis in Porphyra purpurea (Red seaweed) (Ulva purpurea)

Class: Porphyrin-containing compound metabolism

Member: Magnesium-chelatase subunit ChlI, gene chlI, UniProt P51394, EC 6.6.1.1
  protoporphyrin IX + Mg(2+) + ATP + H2O = Mg-protoporphyrin IX + ADP + phosphate + 3 H(+) [RHEA:13961]
  Location: Plastid, chloroplast
